A KEGG ortholog group

[Functional classification]
- KEGG Orthology (KO) > Not Included in Pathway or Brite > Unclassified: metabolism > Energy metabolism

The ortholog described above: energy-converting hydrogenase B subunit J
KEGG ortholog K14119
Symbol: ehbJ

[References]
- Thauer RK et al. Methanogenic archaea: ecologically relevant differences in energy conservation. Nat Rev Microbiol 6:579-91 (2008) doi:10.1038/nrmicro1931
- Tersteegen A and Hedderich R. Methanobacterium thermoautotrophicum encodes two multisubunit membrane-bound [NiFe] hydrogenases. Transcription of the operons and sequence analysis of the deduced proteins. Eur J Biochem 264:930-43 (1999) doi:10.1046/j.1432-1327.1999.00692.x
- Anderson I et al. Genomic characterization of methanomicrobiales reveals three classes of methanogens. PLoS One 4:e5797 (2009) doi:10.1371/journal.pone.0005797
